Organism: Bos taurus
Type: enzyme
EC: 2.5.1.58
General function: Involved in farnesyltranstransferase activity
Specific function: Essential subunit of the farnesyltransferase complex. Catalyzes the transfer of a farnesyl moiety from farnesyl diphosphate to a cysteine at the fourth position from the C-terminus of several proteins having the C-terminal sequence Cys-aliphatic-aliphatic-X (By similarity).

Associated metabolites
Farnesyl pyrophosphate

Protein: Protein farnesyltransferase subunit beta (gene FNTB, UniProt P49355, BMDBP00941)